# Flavanone biosynthesis, p-coumaroyl-CoA => liquiritigenin
KEGG module M00940
Class: Pathway modules > Biosynthesis of other secondary metabolites > Biosynthesis of phytochemical compounds

## Reaction steps
Step 1: p-Coumaroyl-CoA => Isoliquiritigenin. p-Coumaroyl-CoA + 3 Malonyl-CoA + NADPH + H+ <=> Isoliquiritigenin + 4 CoA + 3 CO2 + NADP+ + H2O (R06568, EC 2.3.1.170); catalysed by chalcone synthase (CHS, K00660), chalcone reductase (CHR, K08243). Genes: Arabidopsis TT4.
Step 2: Isoliquiritigenin => Liquiritigenin. Isoliquiritigenin <=> Liquiritigenin (R06556, EC 5.5.1.6); catalysed by chalcone isomerase (K01859). Genes: Arabidopsis TT5, CHIL, AT5G66220.

## Required orthologs, block by block
Step 1: complex of chalcone synthase (CHS, K00660) + chalcone reductase (CHR, K08243)
Step 2: chalcone isomerase (K01859)

## Logical definition
K00660+K08243 K01859

## Organisms with the complete set
  46 genomes: Plants 46
  Including Carica papaya (papaya), Pistacia vera (pistachio), Mangifera indica (mango), Theobroma cacao (cacao), Gossypium raimondii, Gossypium hirsutum (upland cotton)

## Pathways
  Flavonoid biosynthesis (map00941)
  Metabolic pathways (map01100)
  Biosynthesis of secondary metabolites (map01110)

## References
  Nakayama T et al. Formation of Flavonoid Metabolons: Functional Significance of Protein-Protein Interactions and Impact on Flavonoid Chemodiversity. Front Plant Sci 10:821 (2019) doi:10.3389/fpls.2019.00821
